cardiolipin biosynthesis II

Organisms with evidence: Arabidopsis thaliana, Vigna radiata
Source: PlantCyc 17.0

Reactions in order:
1. a CDP-diacylglycerol + sn-glycerol 3-phosphate => CMP + a phosphatidylglycerophosphate + H+ (EC 2.7.8.5; PHOSPHAGLYPSYN-RXN)
   enzyme: CDP-diacylglycerol glycerol-3-phosphate 3-phosphatidyltransferase [Arabidopsis thaliana], encoded by AT2G39290; located in chloroplast, mitochondrion; evidence: PMID 12609031, 11741606, 12068104, 12514242. Note: The enzyme activity of pgs1 encoded phosphatidylglycerolphosphate synthase in Arabidopsis was demonstrated by expression and assay in E.coli. Two additional isoforms of phosphatidylglycerolphosphate synthase exist in Arabidopsis based on a sequence blast (At3g55030 and At4g04870). These two isoforms may be responsible for the biosynthesis of phosphatidylglycerol in mitochondria and the endoplasmic reticulum. In plant cells, phosphatidylglycerolphosphate synthase (PGPS) is located in mitochondria, plastids, and ER. Two PGPS have been characterized from Arabidopsis, PGPS1 and PGPS2. PGPS1 is dual-targeted to mitochondria and plastids, whereas PGPS2 is mainly found in the microsome fraction. Nonetheless, the two isozymes have similar properties. Both have a pH optimum of 8.5, a requirement for divalent cation, and very similar Kms for substrates in the micromolar range. Triton X-100 stimulates enzyme activity for both isozymes. The two isozymes are more active with CDP-dipalmitoylglycerol than with CDP-dioleoylglycerol. A study of the PGPS1 gene mutant, pgp1, indicates that the chloroplast- and mitocondion-targeted PGPS1 is indispensable for providing phosphatidylglycerol for chloroplasts, but is redundant for mitochondria. The authors concluded that phosphatidylglycerol, a precursor of cardiolipin, could be imported from ER to mitochondria.
   enzyme: phosphatidylglycerolphosphate synthase [Vigna radiata], gene not recorded; activated by Triton X-100; evidence: PMID 12232283, 11741606. Note: Phosphatidylglycerolphosphate synthase (PGPS) activity was detected in mitochondria isolated from mung bean seedlings. The properties of the mung bean mitochondrial PGPS is similar to the Arabidopsis PGPS1. The enzyme requires divalent cations. The highest activity was obtained in the presence of 3mM Mn2+. The mung bean PGPS is stimulated by triton X-100. The enzyme has distinctively higher activities with CDP-dipalmitoylglycerol than with CDP-dioleoylglycerol.
   enzyme: phosphatidylglycerolphosphate synthase [Arabidopsis thaliana], encoded by pgps2 (AT3G55030); evidence: PMID 12609031, 11741606. Note: In plant cells, phosphatidylglycerolphosphate synthase (PGPS) is located in mitochondria, plastids, and ER. Two PGPS have been characterized from Arabidopsis, PGPS1 and PGPS2. PGPS1 is dual-targeted to mitochondria and plastids, whereas PGPS2 is mainly found in the microsome fraction. Nonetheless, the two isozymes have similar properties. Both have a pH optimum of 8.5, a requirement for divalent cation, and very similar Kms for substrates in the micromolar range. Triton X-100 stimulates enzyme activity for both isozymes. The two isozymes are more active with CDP-dipalmitoylglycerol than with CDP-dioleoylglycerol.
2. a phosphatidylglycerophosphate + H2O => a phosphatidylglycerol + phosphate (EC 3.1.3.27; PGPPHOSPHA-RXN)
   enzyme: phosphatidylglycerolphosphate phosphatase [Vigna radiata], gene not recorded; evidence: PMID 12232283. Note: Phosphatidylglycerolphosphate (PGP) phosphatase activity was detected in mitochondria isolated from mung bean seedlings. The enzyme requires divalent cations. The highest activity was obtained with 1mM Mg2+. The cation requirement for the PGP phosphatase is different than that of PGP synthase which catalyzes the immediate upstream reaction of PGP phosphatase. Whereas the highest activity of mung bean PGP synthase was achieved with Mn2+, Mn2+ is inhibitive to the mung bean PGP phosphatase in concentrations above 1 mM. The mung bean mitochondrial PGP phosphatase is stimulated by triton X-100. The enzyme has distinctively higher activities with dipalmitoylphosphatidylglycerolphosphate than with dioleoylphosphatidylglycerolphosphate. The substrate specificity towards saturated fatty acyl species is similar to that of the PGP synthase.
3. a CDP-diacylglycerol + a phosphatidylglycerol => a cardiolipin + CMP + H+ (EC 2.7.8.41; RXN-8141)
   enzyme: cardiolipin synthase [Arabidopsis thaliana], encoded by AT4G04870

Genes (3): AT2G39290, pgps2, AT4G04870

Identifier: PWY-5269
Pathway class: Cardiolipin Biosynthesis
Linked pathways: a CDP-diacylglycerol -> CDP-diacylglycerol biosynthesis I
Expected taxonomic range: Eukaryota
References: PMID 15811335, 12232283, 12609031, 11741606

Summary:
a cardiolipin is an anionic membrane phospholipid. Along with phosphatidylglycerol, the anionic lipids are important for the biogenesis and function of membranes. Cardiolipin is present in the plasma membrane of bacteria and in the mitochondrial membrane in eukaryotes. A main difference exists between bacterial and eukaryotic cardiolipin biosynthesis; In bacteria cardiolipin is formed by the condensation of two molecules of a phosphatidylglycerol, while in eukaryotes it is formed from one molecule of a CDP-diacylglycerol and one molecule of a phosphatidylglycerol. In all eukaryotes, cardiolipin biosynthesis occurs in the inner mitochondrial membrane [PMID 15811335]. In mung bean mitochondria, the phosphatidylglycerolphosphate phosphatase activity is much higher than the phosphatidylglycerolphosphate synthase activity, resulting in a quick turn over of phosphatidylglycerolphosphate to phosphatidylglycerol [PMID 12232283]. In fact, phosphatidylglycerolphosphate is not detected in mitochondrial membranes of mung beans. It is noteworthy that, in addition to being synthesized in mitochondria, phosphatidylglycerol may also be imported from the endoplasmic reticulum to serve as the cardiolipin precursor [PMID 12609031]. The reaction catalyzed by phosphatidylglycerolphosphate synthase is the rate-limiting step of cardiolipin biosynthesis.
